Ros1 (MGI:MGI:97999)
Organism: Mus musculus
Type: Gene Ontology causal activity model

Annotated activities:
- Ros1 acts causally upstream of or within signal transduction [direct assay: PMID 7854358]
- Ros1 acts causally upstream of or within spermatogenesis [mutant phenotype: PMID 12773415]
- Ros1 acts causally upstream of or within regulation of phosphate transport [mutant phenotype: PMID 12773415]
- Ros1 acts causally upstream of or within negative regulation of gene expression [mutant phenotype: PMID 12773415]
- Ros1 acts causally upstream of or within peptidyl-tyrosine autophosphorylation [direct assay: PMID 7970722]
Other statements:
- Ros1 (located in cell surface) [direct assay: PMID 7970722]
- Ros1 (located in perinuclear region of cytoplasm) [direct assay: PMID 7970722]